ITGA1: pathway-derived functional interactions
Reactome functional interaction network. Organism: Homo sapiens.

ITGA1 acts on [activation] EGF, EGFR, KDR, VEGFA.
ITGA1 acts on [catalysis, same complex] FYN.
ITGA1 is acted on by [catalysis, same complex, shared input] MYH11, MYL10, MYL11, MYL12A, MYL12B, MYL5, MYL6, MYL6B, MYL7, MYL9, PTK2, PTK2B.
ITGA1 is functionally linked, without direction, to [same complex, shared input] ACTB, ACTBL2, ACTG1, ACTN1, ACTN2, ACTN4, CAV1, CHL1, COL10A1, COL11A1, COL11A2, COL12A1, COL13A1, COL14A1, COL15A1, COL16A1, COL17A1, COL1A1, COL1A2, COL20A1, COL27A1, COL2A1, COL3A1, COL4A1, COL4A2, COL4A3, COL4A4, COL4A5, COL4A6, COL5A1, COL5A2, COL5A3, COL6A1, COL6A2, COL6A3, COL8A1, COL8A2, COL9A1, COL9A2, COL9A3, FLNA, FLNB, FLT4, FN1, LAMA1, LAMA2, LAMA3, LAMA4, LAMA5, LAMB1, LAMB2, LAMB3, LAMB4, LAMC1, LAMC2, LAMC3, NTN4, PTP4A3, PTPN2, SEMA7A, VCL, VEGFD.
ITGA1 is functionally linked, without direction, to [same complex] CALD1, ITGB1, ITGB2, ITGB4, ITGB5, ITGB6, ITGB7, ITGB8, ITGBL1, LMOD1, PXN, SORBS1, SORBS3, TLN1, TPM1, TPM2, TPM3, TPM4.
ITGA1 is functionally linked, without direction, to [shared input] LIMS1, PARVA, PARVB.